# Benzquinamide H1 Antihistamine Smooth Muscle Relaxation Action Pathway (SMP0174975, PW176661)

Organism: Homo sapiens
Category: Metabolite Pathway / Drug Action

## Proteins
Protein kinase C alpha type (PRKCA, P17252); Myosin light chain kinase, smooth muscle (MYLK, Q15746); Histamine H1 receptor (HRH1, P35367); Voltage-dependent P/Q-type calcium channel subunit alpha-1A (CACNA1A, O00555); Voltage-dependent L-type calcium channel subunit beta-1 (CACNB1, Q02641); Voltage-dependent calcium channel subunit alpha-2/delta-2 (CACNA2D2, Q9NY47); Inositol 1,4,5-trisphosphate receptor type 1 (ITPR1, Q14643); Myosin light chain 3 (MYL3, P08590); Calmodulin-1 (CALM1, P0DP23); Phospholipase; Calmodulin; Kinase

## Genes in the diagram
GNAQ, PLCB1, PPP1CB

## Compounds and other labels in the diagram
Benzquinamide; Calcium; diacylglycerol; Histamine; Inhibition; Inositol 1,4,5-trisphosphate; Magnesium; Manganese; Phosphatidylinositol 4,5-bisphosphate; Protein

## Summary
Benzquinamide is a discontinued antiemetic compound with antihistaminic, mild anticholinergic, and sedative properties. The mechanism of action is not known, but presumably benzquinamide works via antagonism of muscarinic acetycholine receptors and histamine H1 receptors. H1-antihistamines interfere with the agonist action of histamine at the H1 receptor and are administered to attenuate inflammatory process in order to treat conditions such as allergic rhinitis, allergic conjunctivitis, and urticaria. H1-antihistamines act on H1 receptors in T-cells to inhibit the immune response, in blood vessels to constrict dilated blood vessels, and in smooth muscles of lungs and intestines to relax those muscles. Allergies causes blood vessel dilation which causes swelling (edema) and fluid leakage. Benzquinamide also inhibits the H1 histamine receptor on bronchiole smooth muscle myocytes. This normally activates the Gq signalling cascade which activates phospholipase C which catalyzes the production of Inositol 1,4,5-trisphosphate (IP3) and Diacylglycerol (DAG). Because of the inhibition, IP3 doesn't activate the release of calcium from the sarcoplasmic reticulum, and DAG doesn't activate the release of calcium into the cytosol of the endothelial cell. This causes a low concentration of calcium in the cytosol, and it, therefore, cannot bind to calmodulin. Calcium bound calmodulin is required for the activation of myosin light chain kinase. This prevents the phosphorylation of myosin light chain 3, causing an accumulation of myosin light chain 3. This causes muscle relaxation, opening up the bronchioles in the lungs, making breathing easier.

## References
PMID 29126136, PMID 17139284, PMID 17016423, PMID 6387510, PMID 6385987, PMID 7925473, PMID 12508121, PMID 3417683, PMID 3357795, PMID 2789520, PMID 11118617, PMID 10760467, PMID 9628581, PMID 10198165, PMID 8575746